MNXR139883: bacteriochlorophyll-b:NADP+ oxidoreductase (geranylgeranyl-reducing)

Reaction: Geranylgeranyl bacteriochlorophyllide b + 3 H(+) + 3 NADPH = 3 NADP(+) + (7R,8Z)-bacteriochlorophyll b
Mass and charge balanced.
Compounds:
- Geranylgeranyl bacteriochlorophyllide b (MNXM164796; keggC:C21435), C55H66MgN4O6, charge 0, SMILES C/C=C1\C2=N/C(=C\C3=C(C(C)=O)C(C)=C4/C=C5\N=C(C6=C7C(=C(C)/C(=C/2)N7[Mg]N43)C(=O)[C@@H]6C(=O)OC)[C@@H](CCC(=O)OC/C=C(\C)CC/C=C(\C)CC/C=C(\C)CCC=C(C)C)[C@@H]5C)[C@@H]1C
- H(+) (MNXM1; mnx:PROTON), H, charge 1, SMILES [H+]
- NADPH (MNXM738702; chebi:57783), C21H26N7O17P3, charge -4, SMILES NC(=O)C1=CN([C@@H]2O[C@H](COP(=O)([O-])OP(=O)([O-])OC[C@H]3O[C@@H](N4C=NC5=C4N=CN=C5N)[C@H](OP(=O)([O-])[O-])[C@@H]3O)[C@@H](O)[C@H]2O)C=CC1
- NADP(+) (MNXM5; chebi:58349), C21H25N7O17P3, charge -3, SMILES NC(=O)C1=CC=C[N+]([C@@H]2O[C@H](COP(=O)([O-])OP(=O)([O-])OC[C@H]3O[C@@H](N4C=NC5=C4N=CN=C5N)[C@H](OP(=O)([O-])[O-])[C@@H]3O)[C@@H](O)[C@H]2O)=C1
- (7R,8Z)-bacteriochlorophyll b (MNXM731679; chebi:30034), C55H72MgN4O6, charge 0, SMILES C/C=C1\C2=N/C(=C\C3=C(C(C)=O)C(C)=C4/C=C5\N=C(C6=C7C(=C(C)/C(=C/2)N7[Mg]N43)C(=O)[C@@H]6C(=O)OC)[C@@H](CCC(=O)OC/C=C(\C)CCC[C@H](C)CCC[C@H](C)CCCC(C)C)[C@@H]5C)[C@@H]1C
EC numbers: 1.3.1.111 (geranylgeranyl-bacteriochlorophyllide a reductase)

The same reaction in each source database:
- KEGG R11518 (bacteriochlorophyll-b:NADP+ oxidoreductase (geranylgeranyl-reducing)): Geranylgeranyl bacteriochlorophyllide b + 3 NADPH + 3 H+ <=> Bacteriochlorophyll b + 3 NADP+
